MFS transporter, synaptic vesicle 2-related protein
KEGG ortholog K28765
Symbol: SVOP, SVOPL, SLC22B4_5, NIAP

[Genes in model organisms]
- Homo sapiens (human): SVOPL, SVOP
- Drosophila melanogaster (fruit fly): CG4324
- Arabidopsis thaliana (thale cress): NiaP
- Rattus norvegicus (rat): Svop, Svopl
- Oryza sativa japonica (Japanese rice): 4343669, 4347844, 9271195
